SEED subsystem: LOS core oligosaccharide biosynthesis

In E. coli, Salmonella, and K. pneumoniae the core oligosaccharide biosynthesis genes are clustered on the chromosome. These loci generally encode all of the activities required for outer-core assembly as well as the transferases needed for inner-core synthesis. In E. coli and Salmonella, the waa locus consists of three operons. The operons are defined by the first gene in each transcriptional unit: gmhD-, waaQ-, and waaA.

*********VARIANT CODES:***********

1.0 complete set of genes required for biosynthesis and transfer of L,D-heptose (Heptose biosynthesis pathway);
1.x some genes are missing in the Heptose biosynthesis pathway;
2.0 - whole set of Heptose biosynthesis and the Outer core (LOS core) biosynthesis genes;
2.x - some genes are missing in LOS core oligosaccharide biosynthesis.

Literature:
Lipopolysaccharide endotoxins. Raetz CR Annual review of biochemistry 2002, PMID 12045108
The Campylobacter jejuni glycome. Karlyshev AV FEMS microbiology reviews 2005 Apr, PMID 15808749